Graphic illustrates how cytokines and growth factors regulate gene expression, cell division, and epithelial–mesenchymal transition (EMT) migration through the signaling networks
Epithelial–Mesenchymal Transition in Cancer: Insights Into Therapeutic Targets and Clinical Implications. Dhasarathdev Srinivasan, et al. MedComm (2020). 2025 Sep;6(9). PMC12394892, F5

The graphic illustrates how cytokines and growth factors regulate gene expression, cell division, and epithelial–mesenchymal transition (EMT) migration through the signaling networks. They activate Raf and RAS by binding to membrane receptors, leading to MEK phosphorylation and ERK protein activation. These pathways influence EMT and migration by regulating Fra1, which in turn controls the expression of ZEB1 and ZEB2. ERK also activates RSK1 and RSK2, impacting EMT factors and promoting invasion, migration, increased cell proliferation, and gene expression. This pathway highlights the role of EMT in cancer physiology and its pathology
